MIR499A: innate immunity interactions
Curated in InnateDB. Organism: Homo sapiens.

- MIR499A interacts with IL28A (transcriptional regulation; MIR499A rna, IL28A dna). coimmunoprecipitation, hepatocyte, hepatoma cell line, PMID 24241692
- MIR499A interacts with IL28B (transcriptional regulation; MIR499A rna, IL28B rna). coimmunoprecipitation, hepatocyte, hepatoma cell line, PMID 24241692